CRIPTO (teratocarcinoma-derived growth factor 1)
Signalling relations curated in SPIKE. Organism: Homo sapiens.

- Interacts with: GPC1 (IP) [PMID 19013461]; RIF1 (Y2H) [PMID 17145710]; LRIF1 (Y2H) [PMID 16169070]; BAG6 (IP) [PMID 16169070, 16713569]; GDF9 (IP) [PMID 16169070]; ANG (IP) [PMID 16169070]; COPS6 (IP) [PMID 16169070]